MNXR171143: precondylocarpine acetate synthase

Reaction: H2O2 (MNXM732620) + precondylocarpine acetate (MNXM746842) = O2 (MNXM735438) + O-acetyl-15alpha-stemmadenine (MNXM746792)
Mass and charge balanced.
EC numbers: 1.21.3.11 (precondylocarpine acetate synthase); 1.21.3.M1

The same reaction in each source database:
- MetaCyc RXN-19972: stemmadenine acetate + dioxygen => precondylocarpine acetate + hydrogen peroxide
- Rhea 58572: O-acetyl-15alpha-stemmadenine + O2 = precondylocarpine acetate + H2O2
